calicheamicinone 4-hydroxyamino-4,6-dideoxy-alpha-D-glucosyltransferase
KEGG ortholog K21259
Symbol: calG3
EC: 2.4.1.-

[Reactions catalysed]
dTDP-4-hydroxyamino-4,6-dideoxy-alpha-D-glucose + Calicheamicinone <=> dTDP + Calicheamicin T0 (R11417)

[Pathways]
Biosynthesis of enediyne antibiotics (map01059)
Metabolic pathways (map01100)
Biosynthesis of secondary metabolites (map01110)

[Modules]
Calicheamicin biosynthesis, calicheamicinone => calicheamicin (M00833)

[Functional classification]
KEGG Orthology (KO) > Brite Hierarchies > Protein families: metabolism > Polyketide biosynthesis proteins
Polyketide biosynthesis proteins > Polyketide tailoring proteins > Glycosyltransferase

[Cross-references]
COG: COG1819
CAZy: GT1

[References]
Ahlert J et al. The calicheamicin gene cluster and its iterative type I enediyne PKS. Science 297:1173-6 (2002) doi:10.1126/science.1072105
Zhang C et al. Biochemical and structural insights of the early glycosylation steps in calicheamicin biosynthesis. Chem Biol 15:842-53 (2008) doi:10.1016/j.chembiol.2008.06.011
